MNXR131723: 3(or 17)alpha-hydroxysteroid dehydrogenase

Reaction: 17alpha-Hydroxyestr-4-en-3-one (MNXM165549) + NADP(+) (MNXM5) = Estr-4-en-3,17-dione (MNXM167704) + NADPH (MNXM738702)
Not balanced or not checked.
Compounds:
- 17alpha-Hydroxyestr-4-en-3-one (MNXM165549; sabiorkM:28330)
- NADP(+) (MNXM5; chebi:58349), C21H25N7O17P3, charge -3, SMILES NC(=O)C1=CC=C[N+]([C@@H]2O[C@H](COP(=O)([O-])OP(=O)([O-])OC[C@H]3O[C@@H](N4C=NC5=C4N=CN=C5N)[C@H](OP(=O)([O-])[O-])[C@@H]3O)[C@@H](O)[C@H]2O)=C1
- Estr-4-en-3,17-dione (MNXM167704; sabiorkM:28329)
- NADPH (MNXM738702; chebi:57783), C21H26N7O17P3, charge -4, SMILES NC(=O)C1=CN([C@@H]2O[C@H](COP(=O)([O-])OP(=O)([O-])OC[C@H]3O[C@@H](N4C=NC5=C4N=CN=C5N)[C@H](OP(=O)([O-])[O-])[C@@H]3O)[C@@H](O)[C@H]2O)C=CC1
EC numbers: 1.1.1.209 (3(or 17)alpha-hydroxysteroid dehydrogenase)

The same reaction in each source database:
- SABIO-RK 13069: NADP+ + 17alpha-Hydroxyestr-4-en-3-one = H+ + NADPH + Estr-4-en-3,17-dione
